MNXR181207: alcohol dehydrogenase [NAD(P)+]

Reaction: NADH + H(+) + Phellandral = (R)-alpha-terpineol + NAD(+)
Mass and charge balanced.
Compounds:
- NADH (MNXM10; chebi:57945), C21H27N7O14P2, charge -2, SMILES NC(=O)C1=CN([C@@H]2O[C@H](COP(=O)([O-])OP(=O)([O-])OC[C@H]3O[C@@H](N4C=NC5=C4N=CN=C5N)[C@H](O)[C@@H]3O)[C@@H](O)[C@H]2O)C=CC1
- H(+) (MNXM1; mnx:PROTON), H, charge 1, SMILES [H+]
- Phellandral (MNXM74856; chebi:167401), C10H16O, charge 0, SMILES CC(C)C1CC=C(C=O)CC1
- (R)-alpha-terpineol (MNXM734482; chebi:300), C10H18O, charge 0, SMILES CC1=CC[C@H](C(C)(C)O)CC1
- NAD(+) (MNXM8; chebi:57540), C21H26N7O14P2, charge -1, SMILES NC(=O)C1=CC=C[N+]([C@@H]2O[C@H](COP(=O)([O-])OP(=O)([O-])OC[C@H]3O[C@@H](N4C=NC5=C4N=CN=C5N)[C@H](O)[C@@H]3O)[C@@H](O)[C@H]2O)=C1
EC numbers: 1.1.1.71 (alcohol dehydrogenase [NAD(P)(+)])

The same reaction in each source database:
- ModelSEED rxn35871 (alcohol dehydrogenase [NAD(P)+]; ALCOHOL-DEHYDROGENASE-NADP+-RXN.c.metaexp.CPD-12467_CPD-14023_NAD_NADH; alcohol dehydrogenase [NAD(P)]; alcohol:NAD(P)+ oxidoreductase; aldehyde reductase (NADPH/NADH); retinal reductase): NAD + (R)-(+)-alpha-Terpineol = NADH + H+ + 4-isopropylcyclohexenecarbaldehyde
